# BgaR regulon

Organism: Jonesia denitrificans DSM 20603
Source: RegPrecise 3
Regulator type: Transcription factor
Regulation mode: repressor
Size: 5 genes in 2 operons
Method: comparative genomics reconstruction; positions are relative to the first gene's start codon

Regulated operons:
- bgaX-bgaY-bgaZ-bgaB. Sites: CGATGTTTGCGTAAACATGC at -175 (score 6.3); AGATGTTGACGTAAACATCG at -143 (score 6.5). Genes: bgaX (Jden_0101): Putative beta-galactoside ABC transport system, periplasmic component; bgaY (Jden_0102): Putative beta-galactoside ABC transport system, permease component 2; bgaZ (Jden_0103): Putative beta-galactoside ABC transport system, permease component 1; bgaB (Jden_0104): Beta-galactosidase (EC 3.2.1.23).
- bgaR. Sites: CGATGTTTACGTCAACATCT at -143 (score 6.5); GCATGTTTACGCAAACATCG at -111 (score 6.3). Genes: bgaR (Jden_0100): Putative transcriptional regulator for beta-galactosides utilization, LacI family.

Biological process: Galactosides utilization
Effector: Beta-galactosides
Regulator family: LacI
Regulator locus tag: Jden_0100
Regulog: BgaR - Micrococcineae
